An enzyme

Reaction
a plasmanylethanolamine + 2 ferrocytochrome b5 + O2 + 2 H+ = a plasmenylethanolamine + 2 ferricytochrome b5 + 2 H2O

Reactions in KEGG
1-Alkyl-2-acylglycerophosphoethanolamine + 2 Ferrocytochrome b5 + Oxygen + 2 H+ <=> O-1-Alk-1-enyl-2-acyl-sn-glycero-3-phosphoethanolamine + 2 Ferricytochrome b5 + 2 H2O (R04571)

Substrates
plasmanylethanolamine; ferrocytochrome b5; O2; H+

Products
plasmenylethanolamine; ferricytochrome b5; H2O

Pathways
Ether lipid metabolism (map00565)
Metabolic pathways (map01100)

This enzyme is plasmanylethanolamine desaturase.
EC 1.14.19.77
Class: Oxidoreductases > Acting on paired donors, with incorporation or reduction of molecular oxygen > With oxidation of a pair of donors resulting in the reduction of O2 to two molecules of water
Systematic name: plasmanylethanolamine,ferrocytochrome b5:oxygen oxidoreductase (plasmenylethanolamine-forming)
Also called: TMEM189 (gene name); 2-acyl-1-alkyl-sn-glycero-3-phosphoethanolamine desaturase; alkylacylglycerophosphoethanolamine desaturase; alkylacylglycero-phosphorylethanolamine dehydrogenase; alkyl-acylglycerophosphorylethanolamine dehydrogenase; 1-O-alkyl-2-acyl-sn-glycero-3-phosphorylethanolamine desaturase; 1-O-alkyl 2-acyl-sn-glycero-3-phosphorylethanolamine desaturase

Comment
The enzyme catalyses the introduction of a double bond at position 1 of the alkyl group attached by an ether bond at the sn-1 position of plasmanylethanolamine, generating a vinyl ether-containing plasmenylethanolamine. The enzyme is found in animals and some bacteria, but not in plants, fungi, or most aerobic bacteria.

Orthologs
plasmanylethanolamine desaturase (TMEM189, K20656): human PEDS1, PEDS1-UBE2V1

History
EC 1.14.19.77 created 1976 as EC 1.14.99.19, transferred 2020 to EC 1.14.19.77

References
Stoffel W and LeKim D. Studies on the biosynthesis of plasmalogens. Precursors in the biosynthesis of plasmalogens: on the stereospecificity of the biochemical dehydrogenation of the  1-O-alkyl glyceryl to the 1-O-alk-1'-enyl glyceryl ether bond. Hoppe Seylers Z Physiol Chem 352:501-11 (1971) PMID:5550967
Paltauf F. Biosynthesis of plasmalogens from alkyl- and alkyl-acyl-glycerophosphoryl ethanolamine in the rat brain. FEBS Lett 17:118-120 (1971) PMID:11946011
Paltuaf F et al. Evidence for the participation of cytochrome b5 in plasmalogen biosynthesis. J Biol Chem 249:2661-2 (1974) PMID:4150797
Wykle RL and Schremmer Lockmiller JM. The biosynthesis of plasmalogens by rat brain: involvement of the microsomal electron transport system. Biochim Biophys Acta 380:291-8 (1975) PMID:235322
Gallego-Garcia A et al. A bacterial light response reveals an orphan desaturase for human plasmalogen synthesis. Science 366:128-132 (2019) PMID:31604315
